Pathway: S-adenosyl-L-methionine biosynthesis
Organism: Leptospira borgpetersenii serovar Hardjo-bovis (strain L550)

Class: Amino-acid biosynthesis

Sub-pathway: S-adenosyl-L-methionine from L-methionine
Step 1 of 1: S-adenosylmethionine synthase, gene metK (LBL_1864), UniProt Q050E4, EC 2.5.1.6
  L-methionine + ATP + H2O = S-adenosyl-L-methionine + phosphate + diphosphate [RHEA:21080]
  Cofactors: Mg(2+), K(+)
  Location: Cytoplasm
  Function: Catalyzes the formation of S-adenosylmethionine (AdoMet) from methionine and ATP. The overall synthetic reaction is composed of two sequential steps, AdoMet formation and the subsequent tripolyphosphate hydrolysis which occurs prior to release of AdoMet from the enzyme.
  Evidence for the pathway: by sequence model
